colanic acid building blocks biosynthesis

Organism: Homo sapiens
Source: HumanCyc (Pathway Commons 12) COLANSYN-PWY

Steps in order:

Reaction 1: beta-D-glucose 6-phosphate ↔ D-fructose 6-phosphate
Reaction: beta-D-glucose 6-phosphate <=> D-fructose 6-phosphate
Compartment: cytosol
Enzyme or catalyst: GPI (EC 5.3.1.9)
Followed by: step 2

Reaction 2: D-fructose 6-phosphate → alpha-D-mannose-6-phosphate
Reaction: alpha-D-mannose-6-phosphate <=> D-fructose 6-phosphate
Compartment: cytosol
Enzyme or catalyst: PMI (MPI) (EC 5.3.1.8)
Followed by: step 3

Reaction 3: alpha-D-mannose-6-phosphate → alpha-D-mannose 1-phosphate
Reaction: alpha-D-mannose-6-phosphate => alpha-D-mannose 1-phosphate
Compartment: cytosol
Enzyme or catalyst: PMM 1 (PMM1) [cytoplasm] | PMM 2 (PMM2) [cytoplasm] (EC 5.4.2.8)
Followed by: step 4

Reaction 4: alpha-D-mannose 1-phosphate + GTP + H+ → GDP-alpha-D-mannose + diphosphate
Reaction: alpha-D-mannose 1-phosphate + H+ + GTP => diphosphate + GDP-alpha-D-mannose
Compartment: cytosol
Enzyme or catalyst: Mannose-1-phosphate guanyltransferase beta (GMPPB) | Mannose-1-phosphate guanyltransferase alpha (GMPPA) (EC 2.7.7.13)
Followed by: step 5

Reaction 5: GDP-alpha-D-mannose → GDP-4-dehydro-6-deoxy-alpha-D-mannose + H2O
Reaction: GDP-alpha-D-mannose => H2O + GDP-4-dehydro-6-deoxy-alpha-D-mannose
Compartment: cytosol
Enzyme or catalyst: GMD (GMDS) (EC 4.2.1.47)
Followed by: step 6

Reaction 6: GDP-4-dehydro-6-deoxy-alpha-D-mannose + NADPH + H+ → GDP-beta-L-fucose + NADP+
Reaction: NADPH + H+ + GDP-4-dehydro-6-deoxy-alpha-D-mannose => NADP+ + GDP-beta-L-fucose
Compartment: cytosol
Enzyme or catalyst: GDP-L-fucose synthetase (GFUS) (EC 1.1.1.271)

Reaction 7: alpha-D-galactose + ATP → alpha-D-galactose 1-phosphate + ADP + H+
Reaction: ATP + alpha-D-galactose => ADP + H+ + alpha-D-galactose 1-phosphate
Compartment: cytosol
Enzyme or catalyst: Galactokinase (GALK1) [cytoplasm] (EC 2.7.1.6)
Followed by: step 8

Reaction 8: UDP-D-glucose + alpha-D-galactose 1-phosphate → UDP-alpha-D-galactose + alpha-D-glucose 1-phosphate
Reaction: alpha-D-galactose 1-phosphate + UDP-D-glucose => alpha-D-glucose 1-phosphate + UDP-alpha-D-galactose
Compartment: cytosol
Enzyme or catalyst: Galactose-1-phosphate uridylyltransferase (GALT) (EC 2.7.7.12)
Followed by: step 10

Reaction 9: alpha-D-glucose 1-phosphate + UTP + H+ → UDP-D-glucose + diphosphate
Reaction: alpha-D-glucose 1-phosphate + H+ + UTP => diphosphate + UDP-D-glucose
Compartment: cytosol
Enzyme or catalyst: UDPGP | UDPGP (UGP2) [cytoplasm] (EC 2.7.7.9)
Where:
  UDPGP = complex of 8 UDPGP (UGP2)
References, PMID: 8631325
Followed by: step 11

Reaction 10: UDP-alpha-D-galactose → UDP-D-glucose
Reaction: UDP-alpha-D-galactose => UDP-D-glucose
Compartment: cytosol
Enzyme or catalyst: UDP-glucose 4-epimerase (GALE) with cofactor NAD+ (EC 5.1.3.2)
Human UDP-galactose 4-epimerase is a bifunctional enzyme that interconverts UDP-glucose and UDP-galactose as well as UDP-N-acetylglucosamine (UDP-GlcNAc) and UDP-N-acetylgalactosamine (UDP-GalNAc). The recombinant human enzyme has been expressed in the yeast Saccharomyces cerevisiae and Pichia pastoris expression systems. Its epimerization activity on UDP-galactose and UDP-GalNAc substrates was demonstrated in both crude and purified preparations of enzyme (PMID 15175331). The Sus scrofa (pig) enzyme has been purified directly from submaxillary gland and was also shown to catalyze the interconversion of both UDP-glucose and UDP-galactose, and UDP-GlcNAc and UDP-GalNAc (PMID 6885800).
References, PMID: 9973283, 15175331
Followed by: step 11

Reaction 11: UDP-D-glucose + 2 NAD+ + H2O → UDP-D-glucuronate + 2 NADH + 3 H+
Reaction: H2O + 2 NAD+ + UDP-D-glucose => UDP-D-glucuronate + 2 NADH + 3 H+
Compartment: cytosol
Enzyme or catalyst: UDPGDH (UGDH) (EC 1.1.1.22)

Members (13): GALE, GALK1, GALT, GFUS, GMDS, GMPPA, GMPPB, GPI, MPI, PMM1, PMM2, UGDH, UGP2